Ortholog: New World clade B/D arenavirus glycoprotein
KEGG ortholog K24321
Symbol: GPC

## Pathways
Virion - Lassa virus and SFTS virus (map03273)

## Functional classification
KEGG Orthology (KO) > Brite Hierarchies > Viral protein families > Viral proteins
KEGG Orthology (KO) > Brite Hierarchies > Viral protein families > Viral fusion proteins
Viral proteins > -ssRNA viruses > Mammarenavirus
Viral fusion proteins > Class I fusion proteins > Arenaviridae

## References
Charrel RN et al. Phylogeny of New World arenaviruses based on the complete coding sequences of the small genomic segment identified an evolutionary lineage produced by intrasegmental recombination. Biochem Biophys Res Commun 296:1118-24 (2002) doi:10.1016/S0006-291X(02)02053-3
Radoshitzky SR et al. Transferrin receptor 1 is a cellular receptor for New World haemorrhagic fever arenaviruses. Nature 446:92-6 (2007) doi:10.1038/nature05539
